zeaxanthin biosynthesis

4 reactions in ModelSEED biochemistry, ordered through shared intermediates.

1. beta-carotene,NADH:oxygen 3-oxidoreductase (rxn07389): beta-Carotene => beta-Cryptoxanthin. EC 1.14.13.-, 1.14.13.129
2. beta-cryptoxanthin,NADH:oxygen 3'-oxidoreductase (rxn07390): beta-Cryptoxanthin => Zeaxanthin. EC 1.14.13.-, 1.14.13.129
3. CrtZ (rxn41219): O2 + 2 H+ + beta-Carotene + 2 Reduced-ferredoxins <=> H2O + beta-Cryptoxanthin + 2 Oxidized-ferredoxins
4. CrtZ (rxn48405): O2 + 2 H+ + beta-Cryptoxanthin + 2 Reduced-ferredoxins <=> H2O + Zeaxanthin + 2 Oxidized-ferredoxins

Classes: C40 Carotenoid Biosynthesis; Tetraterpenoid Biosynthesis; Carotenoid Biosynthesis; Terpenoid Biosynthesis; Secondary Metabolite Biosynthesis

Contained in: echinenone and zeaxanthin biosynthesis (Synechocystis); astaxanthin biosynthesis (bacteria, fungi, algae); superpathway of carotenoid biosynthesis in plants